Type: protein
Organism: Homo sapiens

Targets:
[this protein] up-regulates G2/M_transition-checkpoint (phenotype) (indirect). PMID 27879648
[this protein] down-regulates the activity of CDK1 by binding. PMID 22850745
[this protein] up-regulates the quantity of 2'-deoxyadenosine 5'-monophosphate(2-) (small molecule) by chemical modification. PMID 20637175
[this protein] up-regulates the quantity of 2'-deoxycytosine 5'-monophosphate(2-) (small molecule) by chemical modification. PMID 20637175
[this protein] up-regulates the quantity of 2'-deoxyguanosine 5'-monophosphate(2-) (small molecule) by chemical modification. PMID 20637175
[this protein] up-regulates the quantity of ADP(3-) (small molecule) by chemical modification. PMID 20637175
[this protein] down-regulates the quantity of 2'-deoxyadenosine (small molecule) by chemical modification. PMID 20637175
[this protein] down-regulates the quantity of 2'-deoxycytidine (small molecule) by chemical modification. PMID 20637175
[this protein] down-regulates the quantity of 2'-deoxyguanosine (small molecule) by chemical modification. PMID 20637175
[this protein] down-regulates the quantity of ATP(4-) (small molecule) by chemical modification. PMID 20637175
[this protein] down-regulates the quantity of cytidine (small molecule) by chemical modification. PMID 20637175
[this protein] down-regulates the quantity of cytidine 5'-monophosphate(2-) (small molecule) by chemical modification. PMID 20637175

Regulator: DCK
Identifier: P27707
Protein name: Deoxycytidine kinase